# The 4 TMS DUF2975 or YoaS (YoaS) Family (TC 9.B.223)

Transporter Classification Database family. Class 9: Incompletely Characterized Transport Systems; subclass 9.B: Putative transport proteins. 12 transport systems.

9.B.223.1.1  YoaS of 160 aas and 4 TMSs
  Example: YoaS of Bacillus subtilis
  Protein: yoaS (O31833) - Uncharacterized membrane protein YoaS - Bacillus subtilis (strain 168) - 4 TMS - Cell membrane / Multi-pass membrane protein

9.B.223.1.2  Uncharacterized DUF2975 protein of 180 aas and 4 TMSs.
  Example: UP of Octadecabacter antarcticus
  Protein: M9RAP0 - Putative DUF2975 family protein - Octadecabacter antarcticus 307 - 4 TMS

9.B.223.1.3  Uncharacterized protein of 159 aas and 4 TMSs.
  Example: UP of Geodermatophilus obscurus
  Protein: D2S7H8 - Transmembrane transport protein - Geodermatophilus obscurus (strain ATCC 25078 / DSM 43160 / JCM 3152 / G-20) - 4 TMS

9.B.223.1.4  Uncharacterized putative transmembrane transport protein of 215 aas and 4 TMSs
  Example: UP of Bacteroides vulgatus
  Protein: A6KZX2 - Uncharacterized protein - Bacteroides vulgatus (strain ATCC 8482 / DSM 1447 / JCM 5826 / NBRC 14291 / NCTC 11154) - 4 TMS

9.B.223.1.5  YoaS homologue of 119 aas and 4 TMSs
  Example: YoaS of Candidatus Wolfebacteria bacterium
  Protein: AKM78363.1 - hypothetical protein UX70_C0001G0652 - Candidatus Wolfebacteria bacterium GW2011_GWB1_47_1 - 4 TMS

9.B.223.1.6  Uncharacterized protein of 158 aas and 4 TMSs
  Example: UP of Viridibacillus arenosi
  Protein: W4F2V3 - Uncharacterized protein - Viridibacillus arenosi FSL R5-213 - 4 TMS

9.B.223.1.7  Uncharacterized DUF2975 homologue of 150 aas and 4 TMSs
  Example: UP of Eubacterium limosum
  Protein: E3GN93 - Uncharacterized protein - Eubacterium limosum (strain KIST612) - 4 TMS

9.B.223.1.8  Uncharacterized protein of 188 aas and 4 TMSs
  Example: UP of Bradyrhizobium sp. S23321
  Protein: I0G5A7 - Uncharacterized protein - Bradyrhizobium sp. S23321 - 4 TMS

9.B.223.1.9  Uncharacterized protein of 159 aas and 5 TMSs.
  Example: UP of Methanobrevibacter smithii
  Protein: D2ZN21 - Uncharacterized protein - Methanobrevibacter smithii DSM 2374 - 5 TMS

9.B.223.1.10  Uncharacterized protein of 191 aas and 4 TMSs.
  Example: UP of Legionella drancourtii
  Protein: G9EP97 - Putative uncharacterized protein - Legionella drancourtii LLAP12 - 4 TMS

9.B.223.1.11  Uncharacterized protein of 157 aas and 4 TMSs.
  Example: UP of Candidatus Wolfebacteria bacterium
  Protein: AKM78687 - AKM78687.1 hypothetical protein UX70_C0001G0991 - Candidatus Wolfebacteria bacterium GW2011_GWB1_47_1 - 4 TMS

9.B.223.1.12  Uncharacterized protein of 160 aas and 4 TMSs
  Example: UP of Candidatus Wolfebacteria bacterium
  Protein: AKM78689 - AKM78689.1 hypothetical protein UX70_C0001G0993 - Candidatus Wolfebacteria bacterium GW2011_GWB1_47_1 - 4 TMS